A KEGG ortholog group

Functional classification:
  KEGG Orthology (KO) > Brite Hierarchies > Protein families: signaling and cellular processes > Secretion system
  KEGG Orthology (KO) > Brite Hierarchies > Protein families: signaling and cellular processes > Bacterial motility proteins
  Secretion system > Type II secretion system > Archaeal flagellar protein
  Bacterial motility proteins > Flagellar system > Archaeal flagellar assembly proteins

This ortholog is archaeal flagellar protein FlaJ.
KEGG ortholog K07333
Symbol: flaJ

Cross-references:
  COG: COG1955
